Guanine nucleotide-binding protein G(I)/G(S)/G(O) subunit gamma-8 (gene GNG8, UniProt Q9UK08, HMDBP08412, locus 19q13.32); also called Gamma-9

Organism: Homo sapiens
Location: Cell membrane; Lipid-anchor; Cytoplasmic side (Potential)
General function: Involved in signal transducer activity
Specific function: Guanine nucleotide-binding proteins (G proteins) are involved as a modulator or transducer in various transmembrane signaling systems. The beta and gamma chains are required for the GTPase activity, for replacement of GDP by GTP, and for G protein- effector interaction
Domains: G-gamma (PF00631)

Associated metabolites:
Guanosine triphosphate; Guanosine diphosphate; Guanosine monophosphate

Gene Ontology:
Component: heterotrimeric g-protein complex; extrinsic to plasma membrane; cell part; extrinsic to membrane; membrane part
Function: signal transducer activity; molecular transducer activity
Process: signaling; signaling pathway; cell surface receptor linked signaling pathway; g-protein coupled receptor protein signaling pathway

References:
PMID 15489334, PMID 10819326